Pathway figure: Immune responses to pathogens
Paper: Manipulation of Neutrophils by Porphyromonas gingivalis in the Development of Periodontitis. Maja Sochalska, et al. Front Cell Infect Microbiol. 2017;7:197. PMC5440471, F1
Possible Homo sapiens genes, matched automatically to the figure's text: MTCO2P12, SELPLG, TNF, IL18, IL1B, C3, ERVK-2, DECR1, ERVK-3, C5, C6, C7, C8A, C8B, C8G, C9

Caption: Immune responses to pathogens. During an infection with pathogens, for example E. coli, lipopolisaccharide enhances the secretion of chemotactic IL-8 and stimulates the upregulation of E- or P-selectins expression on gingival endothelial cells (GECs). Selectins facilitate neutrophils adhesion during transmigration as they interact with PSGL-1 expressed on PMNs. Moreover, the presence of microbes and their particles activates the complement cascade. C3a and C5a are anaphylatoxins with a strong chemotactic and pro-inflammatory potential. IgG and IgM antibodies or C3b recognize bacterial antigens and opsonize invading pathogens thus facilitating bacterial phagocytosis. LPS activates the TLR4 signaling pathway in recruited neutrophils, eliciting strong inflammatory responses designed to inactivate the pathogen. Inflammatory responses include the production of reactive oxygen species, secretion of pro-inflammatory cytokines and antimicrobial enzymes or peptides, such as cathepsin G, elastase, cathelicidins or defensins. After a successful bacterial clearance, neutrophils undergo apoptosis, an essential process triggering the resolution of inflammation.
